ANKRD18B (Homo sapiens): relations recorded in Comparative Toxicogenomics Database

ANKRD18B is affected by 17beta-estradiol [PMID 31614463]; N(alpha)-methyl-L-tryptophan [PMID 31054353]; all-trans-retinoic acid [PMID 33167477]; aristolochic acid A [PMID 33212167]; benzo[a]pyrene [PMID 32234424]; cisplatin [PMID 27392435]; trichostatin A [PMID 28542535].